1,2-dihexadecanoyl-sn-glycero-3-phosphoethanolamine zwitterion (Homo sapiens): relations recorded in PathBank
The pairs below are inferred automatically from reactions and complexes. Any citations are for those, not for the pair itself.

1,2-dihexadecanoyl-sn-glycero-3-phosphoethanolamine zwitterion is produced from phosphatidyl-L-serine.